Protein: SUGT1 (SGT1 assembly cochaperone of MIS12 kinetochore complex)
Species: Homo sapiens
Database: PhosphoSitePlus regulatory sites
Protein type: Cell cycle regulation; Ubiquitin conjugating system
UniProt: Q9Y2Z0

Modified sites with a known effect (5):
- S17 phosphorylation: TSQRFFQsFSDALID | function: protein stabilization; molecular association, regulation | process: cell cycle regulation | protein binding: RNF41 (induced) | PMID 28696259
- T265 phosphorylation: EGQGDVPtPKQFVAD | function: protein stabilization; molecular association, regulation | process: cell cycle regulation | protein binding: RNF41 (induced) | PMID 28696259
- S281 phosphorylation: KNLYPSSsPYTRNWD | function: protein stabilization; molecular association, regulation; intracellular localization | process: cell cycle regulation | protein binding: RNF41 (induced) | PMID 21864708; 28696259
- S321 phosphorylation: QQIYSDGsDEVKRAM | domain SGS | function: protein stabilization; molecular association, regulation | process: cell cycle regulation | protein binding: RNF41 (induced) | PMID 28696259
- S331 phosphorylation: VKRAMNKsFMESGGT | domain SGS | function: molecular association, regulation; intracellular localization | process: cell cycle regulation; cytoskeletal reorganization | protein binding: HSP90A (induced); DSN1 (induced) | note: localization at kinetetchore; mitotic progression;  association with MIS12 complex;  kinetochore-microtubule attachments | PMID 21864708; 22869522
